Automatic matches of the figure's words to Homo sapiens gene names (unchecked): WNT1, VHL, CTNNB1, MT-CO2, EGF, BNIP3, MYC, MDM2, MAX, PTEN, ETS2, CDK2, TRAP1, CDK4, EZH2, BAD, MCL1

Caption: The executable network model as seen in the BMA tool. The nodes representing genes and proteins are grouped by pathway for ease of interpreting the diagram, while each phenotype is singled out in its own module. Nodes outside any module represent external factors produced by or influencing cell behavior. The arrows represent activating interactions, while the bars represent inhibition.
Paper: Heterogeneity of Myc expression in breast cancer exposes pharmacological vulnerabilities revealed through executable mechanistic modeling. Peter Kreuzaler, et al. Proc Natl Acad Sci U S A. 2019 Oct 29;116(44):22399-22408. PMC6825310, Fig. 4
Pathway figure: Executable network model as seen in the BMA tool
